Carnitine shuttle in Homo sapiens
Subsystem of iAT_PLT_636, a genome-scale metabolic model of Homo sapiens. It holds 16 reactions and 3 genes.

1. Carnitine O acetyltransferase, EC 2.3.1.7
   Acetyl-CoA + L-Carnitine ⇌ O Acetylcarnitine + Coenzyme A  (cytosol)

2. Carnitine C20:4 transferase
   C20:4-CoA + L-Carnitine → C20:4 carnitine + Coenzyme A  (cytosol)
   Genes: CPT1A

3. Arachidonic acid transport into the mitochondria
   C20:4 carnitine [cytosol] → C20:4 carnitine [mitochondria]

4. Arachidonic acid transport into the mitochondria
   C20:4 carnitine + Coenzyme A → C20:4-CoA + L-Carnitine  (mitochondria)
   Genes: CPT2

5. Carnitine octadecenoyl transferase
   L-Carnitine + Octadecenoyl-CoA (n-C18:1CoA) → Coenzyme A + Octadecenoyl carnitine  (cytosol)
   Genes: CPT1A

6. C181 transport into the mitochondria
   Octadecenoyl carnitine [cytosol] → Octadecenoyl carnitine [mitochondria]
   Genes: SLC25A20

7. Carnitine octadecenoyl transferase
   Coenzyme A + Octadecenoyl carnitine → L-Carnitine + Octadecenoyl-CoA (n-C18:1CoA)  (mitochondria)
   Genes: CPT2

8. Carnitine O-stearoyl transferase
   L-Carnitine + Stearoyl-CoA (n-C18:0CoA) → Coenzyme A + Stearoylcarnitine  (cytosol)
   Genes: CPT1A

9. C180 transport into the mitochondria
   Stearoylcarnitine [cytosol] → Stearoylcarnitine [mitochondria]
   Genes: SLC25A20

10. Carnitine O-stearoyl transferase
   Coenzyme A + Stearoylcarnitine → L-Carnitine + Stearoyl-CoA (n-C18:0CoA)  (mitochondria)
   Genes: CPT2

11. Carnitine O-palmitoyltransferase, EC 2.3.1.21
   L-Carnitine + Palmitoyl-CoA (n-C16:0CoA) → Coenzyme A + L-Palmitoylcarnitine  (cytosol)
   Genes: CPT1A

12. C160 transport into the mitochondria
   L-Palmitoylcarnitine [cytosol] → L-Palmitoylcarnitine [mitochondria]
   Genes: SLC25A20

13. C160 transport into the mitochondria, EC 2.3.1.21
   Coenzyme A + L-Palmitoylcarnitine → L-Carnitine + Palmitoyl-CoA (n-C16:0CoA)  (mitochondria)
   Genes: CPT2

14. Carnitine O-palmitoyltransferase
   L-Carnitine + Linoleic coenzyme A → Coenzyme A + Linoleyl carnitine  (cytosol)
   Genes: CPT1A

15. Transport into the mitochondria (carnitine)
   Linoleyl carnitine [cytosol] → Linoleyl carnitine [mitochondria]
   Genes: SLC25A20

16. Carnitine transferase
   Coenzyme A + Linoleyl carnitine → L-Carnitine + Linoleic coenzyme A  (mitochondria)
   Genes: CPT2

Genes: CPT2, CPT1A, SLC25A20